Organism: Homo sapiens

Regulation collected from pathway and interaction resources:
- TAF1 (Transcription initiation factor TFIID subunit 1) acts on [this gene product] [HPRD, PhosphoPoint, SPIKE; PMID 12040021, 16713569]
- PRKCA (Protein kinase C alpha type) inhibits [this gene product] [HPRD, HPRD-phos, PhosphoPoint, PhosphoSite, SIGNOR, iPTMnet; PMID 10816571]
- Signalling regulators without a cited paper, each activates [this gene product]: MAPK8 [Wang]
- Phosphorylation at Thr91 by PRKCA [HPRD, KEA, SIGNOR; PMID 10816571]
- Binding partners, no direction known: ATF1 [HPRD, SPIKE; PMID 10567391, 17145710]; CALM1 [HPRD, SPIKE; PMID 10816571, 16189514]; CALM2 [HPRD, SPIKE; PMID 10816571, 16189514]; CALM3 [HPRD, SPIKE; PMID 10816571, 16189514]; CREB1 [HPRD, SPIKE; PMID 10567391, 16189514]; JUN [HINT, SPIKE; PMID 10567391, 16880509, 17145710]; NR1H3 [HPRD, Lit-BM-17, SPIKE; PMID 12040021, 16189514]; NR5A1 [HPRD, SPIKE; PMID 10567391, 16189514]; NR5A2 [HPRD, SPIKE; PMID 12040021, 17145710]; PPARG [HPRD, Lit-BM-17, SPIKE; PMID 12040021, 16189514]; RXRA [HPRD, SPIKE; PMID 12040021, 16189514]; TBP [BioGRID, HINT, HPRD, SPIKE; PMID 10567391, 10816571, 12040021, 16713569]

Intercellular roles and location: intracellular

Target: EDF1
Identifier: O60869
Protein name: Endothelial differentiation-related factor 1